Organism: Staphylococcus epidermidis (strain ATCC 35984 / DSM 28319 / BCRC 17069 / CCUG 31568 / BM 3577 / RP62A)

Member: tRNA (guanine-N(7)-)-methyltransferase, gene trmB (SERP1307), UniProt Q5HNG2, EC 2.1.1.33
  guanosine(46) in tRNA + S-adenosyl-L-methionine = N(7)-methylguanosine(46) in tRNA + S-adenosyl-L-homocysteine [RHEA:42708]
  Evidence for the pathway: by sequence model

Pathway: N(7)-methylguanine-tRNA biosynthesis (trna modification) in Staphylococcus epidermidis (strain ATCC 35984 / DSM 28319 / BCRC 17069 / CCUG 31568 / BM 3577 / RP62A).
